A drug group

Class:
- Anti-inflammatory
- DG01955  Corticosteroid
- DG02068  Glucocorticoid

This drug group is Halobetasol.
KEGG drug group DG00421
Also called: Ulobetasol

Members:
- D08660  Ulobetasol (INN)
- D04409  Halobetasol propionate (USP)  <US>

Comment:
- ATC code: D07AC21
